Published model iJS747: COA SYNTHESIS
Organism: Geobacter sulfurreducens PCA
1 reaction and 1 gene.
The model file names no subsystems; reactions are grouped by the subsystem or pathway that their identifiers have in BiGG, VMH, KEGG or MetaCyc, so a group may be only a fragment of its pathway.

- atp + h + pan4p ⇌ dpcoa + ppi in the cytoplasm. pantetheine-phosphate adenylyltransferase, encoded by GSU1243.